Organism: Homo sapiens

Regulation collected from pathway and interaction resources:
- AR (Androgen receptor) regulates transcription of [this gene product] [HTRIdb; PMID 20610535]

Intercellular roles and location: intracellular

Target: NTAN1
Identifier: Q96AB6
Protein name: Protein N-terminal asparagine amidohydrolase